Target: ghrelin receptor
Class: G protein-coupled receptor
Family: Ghrelin receptor
Genes: human GHSR; mouse Ghsr; rat Ghsr

Ligands:
1. Endogenous: ghrelin [GHRL] (agonist, full agonist; pKi 7.8-8.1; human; PMID 11314756)
2. Endogenous: ghrelin [GHRL] (agonist, full agonist; pEC50 9.5; human; IP3 accumulation; PMID 12907757, 21402696)
3. Endogenous: ghrelin [GHRL] (agonist, full agonist; pKd 8.6-9.4; human; PMID 12907757, 15905359)
4. Endogenous: ghrelin [GHRL] (agonist, full agonist; pEC50 7.2-7.5; human; calcium release; PMID 15905359, 10628755)
5. Endogenous: liver enriched antimicrobial peptide 2 [LEAP2] (antagonist; pIC50 8.2; human; PMID 29233536)
6. Approved drug: anamorelin (agonist; pKi 9.2; human; PMID 25267366)
7. Approved drug: macimorelin (agonist, selective; pIC50 7.8; human; PMID 12240910)
8. Approved drug: pralmorelin (agonist, full agonist; pKi 9.3; rat; PMID 9092793)
9. GHRP-6 (agonist, full agonist; pEC50 8.3; human; Calcium release; PMID 15905359)
10. GHRP-6 (agonist, full agonist; pKi 8.8; rat; PMID 9092793)
11. GHRP-6 (agonist, full agonist; pEC50 9.1; human; IP3 accumulation; PMID 15905359)
12. GHRP-6 (agonist, full agonist; pKd 6.6-8.8; human; PMID 9092793, 15905359)
13. L-692,429 (agonist; pEC50 7.3-7.6; human; Calcium release, IP3 accumulation.; PMID 15905359)
14. L-692,429 (agonist; pEC50 7.2; rat; GH release; PMID 8503009)
15. SM-130,686 (agonist, partial agonist; pEC50 9.5; human; IP3 accumulation; PMID 18923064)
16. SM-130,686 (agonist, partial agonist; pIC50 8.9; human; PMID 11741481)
17. [125I]Tyr-Ala-hexarelin (agonist, full agonist; pKd 8.2; human; PMID 11061542)
18. [125I][His9]ghrelin (human) (agonist, full agonist; pKi 8.4; rat; PMID 11522606)
19. [125I][His9]ghrelin (human) (agonist, full agonist; pKd 9.4; human; PMID 11522606)
20. [125I][Tyr4]ghrelin (human) (agonist, full agonist; pKd 9.4; human; PMID 11314756)
21. [35S]ibutamoren (agonist, full agonist; pKd 9.2; human; PMID 9092793)
22. [des-octanoyl]ghrelin [GHRL] (agonist, full agonist; pKi 7.9; rat; PMID 11314756, 14763915)
23. drocamorelin (agonist; pKi 8.9; human; PMID 25327342)
24. examorelin (agonist, full agonist; pKd 7.9; human; PMID 11061542)
25. ghrelin [GHRL] (agonist, full agonist; pEC50 8.1; human; PMID 29233536)
26. ibutamoren (agonist, full agonist; pEC50 8.6-9.7; human; Calcium release, IP3 accumulation.; PMID 15905359, 10427162)
27. ibutamoren (agonist, full agonist; pKi 9.3; human; PMID 10427162)
28. wFw-Isn-NH2 (agonist, partial agonist; pEC50 5.9-8.4; human; IP3 accumulation, ERK phosphotylation, binding; PMID 21402696)
29. L-692,429 (allosteric modulator, positive; pEC50 7.0; human; PMID 15905359)
30. Abbott 14c (antagonist; pIC50 8.2; human; PMID 16854051)
31. BIM 28163 (antagonist; pKi 8.1; human; PMID 15339248)
32. GSK1614343 (antagonist, selective; pKB 8.0; rat; PMID 21034740)
33. GSK1614343 (antagonist, selective; pIC50 8.4; human; PMID 20593439)
34. JMV3008 (antagonist; pIC50 8.2; human; PMID 17927165)
35. PF-05190457 (antagonist, selective; pKi 8.1; mouse; PMID 26784385)
36. PF-05190457 (antagonist, selective; pKi 8.5; rat; PMID 26784385)
37. PF-05190457 (antagonist, selective; pKi 8.9; human; PMID 26784385)
38. PF-6870961 (antagonist, inverse agonist; pKi 7.1; human; PMID 36631279)
39. PF-6870961 (antagonist, inverse agonist; pKi 6.6; rat; PMID 36631279)
40. YIL781 (antagonist; pKi 7.8; human; PMID 17656463)
41. [18F]AQ-12 (antagonist; pKi 8.3; human; PMID 41143350)
42. [D-Arg1,D-Phe5,D-Trp7,9,Leu11]substance P (antagonist; pKd 7.3; human; PMID 12907757)

Rank order of potency: ghrelin = [des-Gln14]ghrelin (Human)
Rank order of potency: ghrelin = [des-Gln14]ghrelin (Mouse)
Rank order of potency: ghrelin = [des-Gln14]ghrelin (Rat)